3'-Hydroxyechinenone
KEGG compound C15965

## Properties
* Formula: C40H54O2
* Exact mass: 566.4124
* Mol weight: 566.85

## Reactions
* Echinenone + 2 Reduced ferredoxin + H+ + Oxygen <=> 3'-Hydroxyechinenone + 2 Oxidized ferredoxin + H2O (R07561, EC 1.14.15.24, 1.14.13.-)
* beta-Cryptoxanthin + 2 Reduced acceptor + 2 Oxygen <=> 3'-Hydroxyechinenone + 2 Acceptor + 3 H2O (R07564, EC 1.14.99.63)
* 3'-Hydroxyechinenone + 2 Reduced acceptor + 2 Oxygen <=> Phoenicoxanthin + 2 Acceptor + 3 H2O (R07566, EC 1.14.99.64)
* 3'-Hydroxyechinenone + 2 Reduced ferredoxin + H+ + Oxygen <=> Adonixanthin + 2 Oxidized ferredoxin + H2O (R07569, EC 1.14.15.24)

## Pathways
* Carotenoid biosynthesis (map00906)
* Biosynthesis of secondary metabolites (map01110)

## Classification
* Lipids > PR  Prenol lipids > PR01 Isoprenoids > PR0107 C40 isoprenoids (tetraterpenes)

## Cross-references
* PubChem: 47205278
* ChEBI: 80214
* LIPIDMAPS: LMPR01070098
* PDB-CCD: EQ3[PDBj]
* NIKKAJI: J651.142B
